Ortholog: potassium inwardly-rectifying channel subfamily J member 11
KEGG ortholog K05004
Symbol: KCNJ11, KIR6.2

## Pathways
- map04900 (map04900)
- Insulin secretion (map04911)
- GnRH secretion (map04929)
- Type II diabetes mellitus (map04930)

## Diseases
- Type 2 diabetes mellitus (H00409)
- Maturity onset diabetes of the young (MODY) (H00410)
- Permanent neonatal diabetes mellitus (H00512)
- Transient neonatal diabetes mellitus (H00513)
- Familial hyperinsulinemic hypoglycemia (H01267)

## Functional classification
- KEGG Orthology (KO) > Brite Hierarchies > Protein families: signaling and cellular processes > Ion channels
- Ion channels > Voltage-gated cation channels > Potassium channel, inwardly-rectifying (Kir)

## Genes in model organisms
- Homo sapiens (human): KCNJ11
- Mus musculus (house mouse): Kcnj11
- Rattus norvegicus (rat): Kcnj11
- Danio rerio (zebrafish): kcnj11l, kcnj11

## Cross-references
- GO: 0015272
- TC: 1.A.2.1.6 1.A.2.1.7

## References
- Tokuyama Y et al. Rat inwardly rectifying potassium channel Kir6.2: cloning electrophysiological characterization, and decreased expression in pancreatic islets of male Zucker diabetic fatty rats. Biochem Biophys Res Commun 220:532-8 (1996) PMID:8607800
- Inagaki N et al. Reconstitution of IKATP: an inward rectifier subunit plus the sulfonylurea receptor. Science 270:1166-70 (1995) PMID:7502040
